Jun-Fbw7-Prr7 complex
Rattus norvegicus, CORUM

Functions: regulation of JUN kinase activity
Cell line: brain
Purification: pull down
Reference: PMID 27458189

Subunits (3):
- Fbxw7 (F-box and WD repeat domain containing 7): F-box/WD repeat-containing protein 7
- Jun (Jun proto-oncogene, AP-1 transcription factor subunit): Transcription factor AP-1
- Prr7 (proline rich 7 (synaptic)): Proline-rich protein 7
